MNXR114589: 3''-dehydro-3''-amino-gentamicin-A2:2-oxoglutarate aminotransferase

Reaction: 2-oxoglutarate (MNXM1368744) + 3''-Amino-3''-deoxygentamicin A2 (MNXM164180) + H(+) (MNXM1) = 3''-Oxogentamicin A2 (MNXM164181) + L-glutamate (MNXM741173)
Mass and charge balanced.
Compounds:
- 2-oxoglutarate (MNXM1368744; chebi:16810), C5H4O5, charge -2, SMILES O=C([O-])CCC(=O)C(=O)[O-]
- 3''-Amino-3''-deoxygentamicin A2 (MNXM164180; chebi:190728), C17H34N4O10, charge 0, SMILES N[C@@H]1[C@@H](O)[C@@H](O[C@@H]2[C@@H](O)[C@H](O[C@H]3O[C@H](CO)[C@@H](O)[C@H](O)[C@H]3N)[C@@H](N)C[C@H]2N)OC[C@H]1O
- H(+) (MNXM1; mnx:PROTON), H, charge 1, SMILES [H+]
- 3''-Oxogentamicin A2 (MNXM164181; chebi:190280), C17H31N3O11, charge 0, SMILES N[C@H]1[C@@H](O[C@H]2[C@H](O)[C@@H](O[C@H]3OC[C@@H](O)C(=O)[C@H]3O)[C@H](N)C[C@@H]2N)O[C@H](CO)[C@@H](O)[C@@H]1O
- L-glutamate (MNXM741173; chebi:29985), C5H8NO4, charge -1, SMILES [NH3+][C@@H](CCC(=O)[O-])C(=O)[O-]
EC numbers: 2.6.1.-

The same reaction in each source database:
- KEGG R11291 (3''-dehydro-3''-amino-gentamicin-A2:2-oxoglutarate aminotransferase): 3''-Oxogentamicin A2 + L-Glutamate <=> 3''-Amino-3''-deoxygentamicin A2 + 2-Oxoglutarate
